Ganglioside GD2

Ligands:
1. Approved drug: dinutuximab (antibody, binding, selective; pKd 10.5; human; PMID 3100030)
2. Approved drug: naxitamab (antibody, binding, selective; pKd 8.5; human)